PTGES3: innate immunity interactions
Curated in InnateDB. Organism: Homo sapiens.

- Cleavage reaction involving GZMB and PTGES3 (protein cleavage; GZMB as enzyme, PTGES3 as enzyme target). protease assay, T cell, T-lymphocyte cell line, PMID 17283187; protease assay, T cell, T-lymphocyte cell line, PMID 19103589
- Cleavage reaction involving PTGES3 and CASP3 (protein cleavage; CASP3 as enzyme, PTGES3 as enzyme target). protease assay, T cell, T-lymphocyte cell line, PMID 19559631
- Cleavage reaction involving PTGES3 and CASP7 (protein cleavage; CASP7 as enzyme, PTGES3 as enzyme target). protease assay, T cell, T-lymphocyte cell line, PMID 19559631